SLN: pathway-derived functional interactions
Reactome functional interaction network. Organism: Homo sapiens.

- SLN inhibits (-) [inhibition] ATP2A1, ATP2A2, ATP2A3, CALM3.
- SLN inhibits (-) and is acted on by [activation, inhibition] CAMK2A, CAMK2B, CAMK2D, CAMK2G, SRI.
- SLN is acted on by [activation] PLN.